EC 2.3.3.13: 2-isopropylmalate synthase (BRENDA) (part 3 of 3)

Casey, A.K.; Baugh, J.; Frantom, P.A. The slow-onset nature of allosteric inhibition in alpha-isopropylmalate synthase from Mycobacterium tuberculosis is mediated by a flexible loop (2012), Biochemistry, 51, 4773-4775.
Organisms: Mycobacterium tuberculosis
Substrates and products: 2-oxo-3-methylbutanoate + acetyl-CoA + H2O -> 3-hydroxy-4-methyl-3-carboxypentanoate + CoA
Metals and ions: the enzyme requires a divalent metal for activity and is activated by monovalent cations
Inhibitors (-): L-isoleucine; L-leucine (slow-onset, allosteric inhibition by L-leucine); L-methionine; L-norleucine (micromolar inhibitor); L-norvaline (micromolar inhibitor)
Ki: 0.0023 mM for L-leucine (mutant enzyme D563N, pH and temperature not specified in the publication); 0.003 mM for L-leucine (mutant enzyme D563A, pH and temperature not specified in the publication); 0.0077 mM for L-leucine (mutant enzyme Q566A, pH and temperature not specified in the publication); 0.012 mM for L-leucine (wild type enzyme, pH and temperature not specified in the publication); 0.023 mM for L-leucine (mutant enzyme H540A, pH and temperature not specified in the publication); 0.024 mM for L-leucine (mutant enzyme D564A, pH and temperature not specified in the publication); 0.051 mM for L-leucine (mutant enzyme S560W, pH and temperature not specified in the publication); 0.155 mM for L-leucine (mutant enzyme M559A, pH and temperature not specified in the publication)
Variants: D563A (the enzyme is more sensitive to L-leucine inhibition compared to the wild type enzyme); D563N (the enzyme is more sensitive to L-leucine inhibition compared to the wild type enzyme); D564A (the enzyme is less sensitive to L-leucine inhibition compared to the wild type enzyme); H540A (the enzyme is less sensitive to L-leucine inhibition compared to the wild type enzyme); M559A (the enzyme is less sensitive to L-leucine inhibition compared to the wild type enzyme); Q566A (the enzyme is more sensitive to L-leucine inhibition compared to the wild type enzyme); S560A (inactive); S560W (the mutation does not affect the activity of the enzyme, but the enzyme is less sensitive to L-leucine inhibition compared to the wild type enzyme)
Subunits: dimer
Names used: alpha-isopropylmalate synthase I; IPMS

Larson, E.M.; Idnurm, A. Two origins for the gene encoding alpha-isopropylmalate synthase in fungi (2010), PLoS ONE, 5, e11605.
Organisms: Phycomyces blakesleeanus, Phycomyces blakesleeanus NRRL1555 and UBC21
Substrates and products: 2-oxo-3-methylbutanoate + acetyl-CoA + H2O -> 3-hydroxy-4-methyl-3-carboxypentanoate + CoA [Phycomyces blakesleeanus, Phycomyces blakesleeanus NRRL1555 and UBC21]
Function: metabolism (the enzyme catalyzes the first step in the biosynthesis of leucine) [Phycomyces blakesleeanus]
Cloning: expressed in a Schizosaccharomyces pombe leu3DELTA deletion strain [Phycomyces blakesleeanus]
Names used: alpha-IPMS [Phycomyces blakesleeanus]; alpha-isopropylmalate synthase I [Phycomyces blakesleeanus]; leuA [Phycomyces blakesleeanus]

Kumar, G.; Frantom, P.A. Evolutionarily distinct versions of the multidomain enzyme alpha-isopropylmalate synthase share discrete mechanisms of V-type allosteric regulation (2014), Biochemistry, 53, 4847-4856.
Organisms: Methanocaldococcus jannaschii, Methanocaldococcus jannaschii DSM 2661
Protein: leuA (Q58595) [Methanocaldococcus jannaschii, Methanocaldococcus jannaschii DSM 2661]
Natural substrates and products: acetyl-CoA + 3-methyl-2-oxobutanoate + H2O -> (2S)-2-isopropylmalate + CoA (the hydrolytic step is rate-determining) [Methanocaldococcus jannaschii, Methanocaldococcus jannaschii DSM 2661]
Metals and ions: KCl (100 mM, activity is increased 1.5fold) [Methanocaldococcus jannaschii]; the enzyme is active in the absence of exogenous monovalent or divalent metals. Addition of 1 mM EDTA results in a 96% decrease in activity, consistent with the requirement for divalent metals and suggesting that the enzyme is copurified with a divalent metal [Methanocaldococcus jannaschii]; NaCl (100 mM, activity is increased 1.5fold) [Methanocaldococcus jannaschii]
Inhibitors (-): EDTA (1 mM, 96% decrease in activity) [Methanocaldococcus jannaschii]; L-leucine (partially inhibited by L-leucine in a V-type manner) [Methanocaldococcus jannaschii]; MgCl2 (20 mM decreases activity) [Methanocaldococcus jannaschii]; MnCl2 (20 mM decreases activity) [Methanocaldococcus jannaschii]; ZnCl2 (20 mM decreases activity) [Methanocaldococcus jannaschii]
Ki: 0.00016 mM for L-leucine (pH 7.8, 37°C) [Methanocaldococcus jannaschii]
KM: 0.07 mM for acetyl-CoA (pH 7.8, 37°C) [Methanocaldococcus jannaschii]; 0.09 mM for 3-methyl-2-oxobutanoate (pH 7.8, 37°C) [Methanocaldococcus jannaschii]
kcat: 330 s-1 for acetyl-CoA (pH 7.8, 37°C) [Methanocaldococcus jannaschii]; 330 s-1 for 3-methyl-2-oxobutanoate (pH 7.8, 37°C) [Methanocaldococcus jannaschii]; 450 s-1 for acetyl-CoA (pH 7.8, 55°C) [Methanocaldococcus jannaschii]; 450 s-1 for 3-methyl-2-oxobutanoate (pH 7.8, 55°C) [Methanocaldococcus jannaschii]
Molecular weight: 230000 Da (gel filtration) [Methanocaldococcus jannaschii]
pH optimum: 7.8 (assay at) [Methanocaldococcus jannaschii]
Temperature optimum: 37 °C (assay at) [Methanocaldococcus jannaschii]
Thermal stability: 90 °C (the enzyme retains full activity after incubation in water for 15 min) [Methanocaldococcus jannaschii]
Storage: -20°C, concentrated protein stored in 20% glycerol [Methanocaldococcus jannaschii]
Cloning: expression in Escherichia coli [Methanocaldococcus jannaschii]
Names used: IPMS [Methanocaldococcus jannaschii]; leuA [Methanocaldococcus jannaschii]; Mj1195 (locus name) [Methanocaldococcus jannaschii]

Huisman, F.H.; Squire, C.J.; Parker, E.J. Amino-acid substitutions at the domain interface affect substrate and allosteric inhibitor binding in alpha-isopropylmalate synthase from Mycobacterium tuberculosis (2013), Biochem. Biophys. Res. Commun., 433, 249-254.
Organisms: Mycobacterium tuberculosis
Protein: leuA (P9WQB3)
Natural substrates and products: acetyl-CoA + 3-methyl-2-oxobutanoate + H2O -> (2S)-2-isopropylmalate + CoA
Metals and ions: Mg2+ (activates)
Inhibitors (-): L-leucine (non-competitive inhibition)
KM: 0.005 mM for 3-methyl-2-oxobutanoate (mutant enzyme D444A, at pH 7.5 and 25°C); 0.008 mM for 3-methyl-2-oxobutanoate (mutant enzyme R97A, at pH 7.5 and 25°C); 0.009 mM for 3-methyl-2-oxobutanoate (mutant enzyme D444R, at pH 7.5 and 25°C); 0.015 mM for 3-methyl-2-oxobutanoate (wild type enzyme, at pH 7.5 and 25°C); 0.016 mM for 3-methyl-2-oxobutanoate (mutant enzyme D444Y, at pH 7.5 and 25°C); 0.027 mM for acetyl-CoA (mutant enzyme D444R, at pH 7.5 and 25°C); 0.042 mM for acetyl-CoA (mutant enzyme D444A, at pH 7.5 and 25°C); 0.042 mM for acetyl-CoA (mutant enzyme D444Y, at pH 7.5 and 25°C); 0.14 mM for acetyl-CoA (wild type enzyme, at pH 7.5 and 25°C); 0.21 mM for acetyl-CoA (mutant enzyme R97A, at pH 7.5 and 25°C)
kcat: 3.1 s-1 for 3-methyl-2-oxobutanoate (mutant enzyme D444A, at pH 7.5 and 25°C); 3.4 s-1 for 3-methyl-2-oxobutanoate (mutant enzyme D444Y, at pH 7.5 and 25°C); 3.7 s-1 for 3-methyl-2-oxobutanoate (wild type enzyme, at pH 7.5 and 25°C); 5.7 s-1 for 3-methyl-2-oxobutanoate (mutant enzyme D444R, at pH 7.5 and 25°C); 7 s-1 for 3-methyl-2-oxobutanoate (mutant enzyme R97A, at pH 7.5 and 25°C)
kcat/KM: 27 mM-1 s-1 for acetyl-CoA (wild type enzyme, at pH 7.5 and 25°C); 33 mM-1 s-1 for acetyl-CoA (mutant enzyme R97A, at pH 7.5 and 25°C); 70 mM-1 s-1 for acetyl-CoA (mutant enzyme D444A, at pH 7.5 and 25°C); 80 mM-1 s-1 for acetyl-CoA (mutant enzyme D444Y, at pH 7.5 and 25°C); 210 mM-1 s-1 for acetyl-CoA (mutant enzyme D444R, at pH 7.5 and 25°C); 210 mM-1 s-1 for 3-methyl-2-oxobutanoate (mutant enzyme D444Y, at pH 7.5 and 25°C); 250 mM-1 s-1 for 3-methyl-2-oxobutanoate (wild type enzyme, at pH 7.5 and 25°C); 600 mM-1 s-1 for 3-methyl-2-oxobutanoate (mutant enzyme D444A, at pH 7.5 and 25°C); 630 mM-1 s-1 for 3-methyl-2-oxobutanoate (mutant enzyme D444R, at pH 7.5 and 25°C); 900 mM-1 s-1 for 3-methyl-2-oxobutanoate (mutant enzyme R97A, at pH 7.5 and 25°C)
Variants: D444A (the mutant shows increased catalytic efficiency compared to the wild type enzyme); D444R (the mutant shows increased catalytic efficiency compared to the wild type enzyme); D444Y (the mutant shows decreased catalytic efficiency compared to the wild type enzyme); R97A (the mutant shows increased catalytic efficiency compared to the wild type enzyme)
Subunits: homodimer
Purification: TALON affinity resin column chromatography
Names used: alpha-IPMS; Alpha-isopropylmalate synthase

Casey, A.K.; Schwalm, E.L.; Hays, B.N.; Frantom, P.A. V-type allosteric inhibition is described by a shift in the rate-determining step for alpha-isopropylmalate synthase from Mycobacterium tuberculosis (2013), Biochemistry, 52, 6737-6739.
Organisms: Mycobacterium tuberculosis
Natural substrates and products: acetyl-CoA + 3-methyl-2-oxobutanoate + H2O -> (2S)-2-isopropylmalate + CoA
Inhibitors (-): L-leucine (the enzyme retains approximately 10% activity in the presence of saturating concentrations of L-leucine)
Variants: Q84A (the mutant exhibits kcat values similar to that of the L-leucine inhibited wild type enzyme); Y410F (the mutant exhibits kcat values similar to that of the L-leucine inhibited wild type enzyme)
Names used: alpha-IPMS; Alpha-isopropylmalate synthase

Casey, A.K.; Hicks, M.A.; Johnson, J.L.; Babbitt, P.C.; Frantom, P.A. Mechanistic and bioinformatic investigation of a conserved active site helix in alpha-isopropylmalate synthase from Mycobacterium tuberculosis, a member of the DRE-TIM metallolyase superfamily (2014), Biochemistry, 53, 2915-2925.
Organisms: Methanocaldococcus jannaschii
Natural substrates and products: acetyl-CoA + 3-methyl-2-oxobutanoate + H2O -> (2S)-2-isopropylmalate + CoA
Metals and ions: K+ (enzyme activity increases 1.5fold in the presence of 100 mM KCl or NaCl); Na+ (enzyme activity increases 1.5fold in the presence of 100 mM KCl or NaCl)
Inhibitors (-): L-leucine (partially inhibited by L-leucine); Mg2+ (inhibitory at 20 mM); Mn2+ (inhibitory at 20 mM); Zn2+ (inhibitory at 20 mM)
Ki: 0.16 mM for L-leucine (at pH 7.8 and 37 °C)
KM: 0.07 mM for acetyl-CoA (at pH 7.8 and 37°C); 0.09 mM for 3-methyl-2-oxobutanoate (at pH 7.8 and 37°C)
kcat: 330 s-1 for 3-methyl-2-oxobutanoate (at pH 7.8 and 37°C)
Thermal stability: 90 °C (the enzyme retains full activity after incubation in water for 15 min at up to 90°C)
Cloning: expressed in Escherichia coli BL21(DE3)pLysS cells
Purification: Ni2+ HisTrap column chromatography
Names used: Alpha-isopropylmalate synthase; IPMS

Frantom, P.A.; Birman, Y.; Hays, B.N.; Casey, A.K. An evolutionarily conserved alternate metal ligand is important for activity in alpha-isopropylmalate synthase from Mycobacterium tuberculosis (2014), Biochim. Biophys. Acta, 1844, 1784-1789.
Organisms: Mycobacterium tuberculosis
Natural substrates and products: acetyl-CoA + 3-methyl-2-oxobutanoate + H2O -> (2S)-2-isopropylmalate + CoA
Inhibitors (-): Mg2+ (hydrolysis activity of the wild type enzyme is inhibited by increasing concentrations of Mg2+ with IC50 values in the low millimolar range); not inhibited by EDTA
KM: 0.097 mM for acetyl-CoA (mutant enzyme D81A, at pH 7.5 and 25°C); 0.123 mM for acetyl-CoA (mutant enzyme N321A, at pH 7.5 and 25°C); 0.163 mM for acetyl-CoA (mutant enzyme D81E/N321I, at pH 7.5 and 25°C); 0.233 mM for acetyl-CoA (mutant enzyme D81E, at pH 7.5 and 25°C); 0.253 mM for acetyl-CoA (wild type enzyme, at pH 7.5 and 25°C); 0.262 mM for acetyl-CoA (mutant enzyme N321I, at pH 7.5 and 25°C)
kcat: 0.05 s-1 for acetyl-CoA (mutant enzyme D81A, at pH 7.5 and 25°C); 0.12 s-1 for acetyl-CoA (mutant enzyme D81E, at pH 7.5 and 25°C); 0.13 s-1 for acetyl-CoA (mutant enzyme D81E/N321I, at pH 7.5 and 25°C); 0.15 s-1 for acetyl-CoA (mutant enzyme N321A, at pH 7.5 and 25°C); 0.15 s-1 for acetyl-CoA (mutant enzyme N321I, at pH 7.5 and 25°C); 0.32 s-1 for acetyl-CoA (wild type enzyme, at pH 7.5 and 25°C)
Variants: D81A (the mutant shows strongly decreased activity compared to the wild type enzyme); D81E (the mutant shows strongly decreased activity compared to the wild type enzyme); D81E/N321I (the mutant shows strongly decreased activity compared to the wild type enzyme); N321A (the mutant shows strongly decreased activity compared to the wild type enzyme); N321I (the mutant shows strongly decreased activity compared to the wild type enzyme)
Subunits: homodimer (2 * 72000, SDS-PAGE)
Molecular weight: 72000 Da (2 * 72000, SDS-PAGE); 171000 Da (gel filtration)
Cloning: expressed in Escherichia coli BL21(DE3)pLysS cells
Purification: HisTrap column chromatography
Names used: alpha-IPMS; Alpha-isopropylmalate synthase

Lopez, G.; Quezada, H.; Duhne, M.; Gonzalez, J.; Lezama, M.; El-Hafidi, M.; Colon, M.; Martinez de la Escalera, X.; Flores-Villegas, M.C.; Scazzocchio, C.; DeLuna, A.; Gonzalez, A. Diversification of paralogous alpha-isopropylmalate synthases by modulation of feedback control and hetero-oligomerization in Saccharomyces cerevisiae (2015), Eukaryot. Cell, 14, 564-577.
Organisms: Saccharomyces cerevisiae, Saccharomyces cerevisiae BY4741
Natural substrates and products: acetyl-CoA + 3-methyl-2-oxobutanoate + H2O -> (2S)-2-isopropylmalate + CoA [Saccharomyces cerevisiae, Saccharomyces cerevisiae BY4741]
Inhibitors (-): L-leucine (isoform Leu4, but not Leu9, is feedback inhibited by L-leucine) [Saccharomyces cerevisiae]
IC50: 0.03 mM for L-leucine (at pH 7.5 and 30°C) [Saccharomyces cerevisiae]
kcat: 7.28 s-1 for 3-methyl-2-oxobutanoate (isoform Leu9, at pH 7.5 and 30°C) [Saccharomyces cerevisiae]; 13.79 s-1 for 3-methyl-2-oxobutanoate (isoform Leu4, at pH 7.5 and 30°C) [Saccharomyces cerevisiae]
Localisation: mitochondrion [Saccharomyces cerevisiae]
Subunits: homodimer (2 * 60000, SDS-PAGE) [Saccharomyces cerevisiae]
Molecular weight: 60000 Da (2 * 60000, SDS-PAGE) [Saccharomyces cerevisiae]
Purification: Q sepharose column chromatography [Saccharomyces cerevisiae]
Names used: alpha-IPM synthase [Saccharomyces cerevisiae]; alpha-IPMS [Saccharomyces cerevisiae]; Alpha-isopropylmalate synthase [Saccharomyces cerevisiae]; LEU4 (isoform) [Saccharomyces cerevisiae]; LEU9 (isoform) [Saccharomyces cerevisiae]

Hunter, M.F.; Parker, E.J. Modifying the determinants of alpha-ketoacid substrate selectivity in Mycobacterium tuberculosis alpha-isopropylmalate synthase (2014), FEBS Lett., 588, 1603-1607.
Organisms: Mycobacterium tuberculosis
Protein: leuA (P9WQB3)
Natural substrates and products: acetyl-CoA + 3-methyl-2-oxobutanoate + H2O -> (2S)-2-isopropylmalate + CoA
Substrates and products: acetyl-CoA + 2-oxobutyrate + H2O -> ? (weak substrate); acetyl-CoA + 2-oxovalerate + H2O -> ? (weak substrate); acetyl-CoA + pyruvate + H2O -> ? (weak substrate); no activity with (3RS)-3-methyl-2-oxovalerate and 4-methyl-2-oxovalerate
Function: metabolism (the enzyme catalyzes the first step of leucine biosynthesis)
Variants: H167A (the mutant shows reduced activity compared to the wild type enzyme); L143A (the mutant shows reduced activity compared to the wild type enzyme); L143N (the mutant shows reduced activity compared to the wild type enzyme); N250A (the mutant shows reduced activity and is able to use (3RS)-3-methyl-2-oxovalerate and 4-methyl-2-oxovalerate as substrates compared to the wild type enzyme); S216G (the mutant shows reduced activity and is able to use (3RS)-3-methyl-2-oxovalerate and 4-methyl-2-oxovalerate as substrates compared to the wild type enzyme); Y169A (the mutant shows reduced activity compared to the wild type enzyme); Y169H (the mutant shows reduced activity compared to the wild type enzyme)
Cloning: expressed in Escherichia coli BL21(DE3) Star cells
Purification: HiTrap affinity column chromatography and gel Sephacryl 26/60 filtration
Names used: Alpha-isopropylmalate synthase; IPMS

Zhang, Z.; Wu, J.; Lin, W.; Wang, J.; Yan, H.; Zhao, W.; Ma, J.; Ding, J.; Zhang, P.; Zhao, G.P. Subdomain II of alpha-isopropylmalate synthase is essential for activity: inferring a mechanism of feedback inhibition (2014), J. Biol. Chem., 289, 27966-27978.
Organisms: Leptospira biflexa
Protein: leuA2 (B0SN40)
Natural substrates and products: acetyl-CoA + 3-methyl-2-oxobutanoate + H2O -> (2S)-2-isopropylmalate + CoA
Substrates and products: acetyl-CoA + 3-methyl-2-oxobutyrate + H2O -> ?; acetyl-CoA + 3-methyl-2-oxoisovalerate + H2O -> ?; acetyl-CoA + 3-methyl-2-oxovalerate + H2O -> ?; isoform IPMS2 shows no activity with 4-methylthio-2-oxobutyrate or 2-oxohexanoate
Metals and ions: K+ (an excess amount of 50 mM K+ is included in the standard enzymatic assays. Only isoform IPMS1 is coactivated by monovalent metal ions like K+); Mn2+ (most effective activator, an excess amount 2 mM Mn2+ is included in the standard enzymatic assays); NH4+ (only isoform IPMS1 is coactivated by monovalent metal ions like NH4+)
Inhibitors (-): L-leucine; Zn2+ (Zn2+ slightly inhibits the enzyme activity)
pH optimum: 8.5
Temperature optimum: 37 °C (isoform IPMS1); 50 °C (isoform IPMS2)
Thermal stability: 45 °C (the stability of isoform IPMS2 isremarkably decreased when the temperature exceeds 45°C and is higher than that of isoform IPMS1 at 37°C)
Stability: partial deletion of the regulatory domain of isoform IPMS1 results in a loss of about 50% of the catalytic activity
Crystal structure: hanging drop vapor diffusion method, using 0.1 M Tris-HCl (pH 8.5), 0.8 mM sodium formate, and 30% (w/v) PEG 2000 monomethyl ether
Cloning: expressed in Escherichia coli BL21(DE3) cells
Purification: Ni-NTA column chromatography
Names used: Alpha-isopropylmalate synthase; IPMS1 (long enzyme form); IPMS2 (short enzyme form)

Ning, J.; Moghe, G.D.; Leong, B.; Kim, J.; Ofner, I.; Wang, Z.; Adams, C.; Jones, A.D.; Zamir, D.; Last, R.L. A feedback-insensitive isopropylmalate synthase affects acylsugar composition in cultivated and wild tomato (2015), Plant Physiol., 169, 1821-1835.
Organisms: Solanum lycopersicum, Solanum pennellii
Protein: LOC101245066 (K4C627), LOC101252796 (K4CJ56) (LOC101245066 (K4C627): isoform IPMS1; M82; LOC101245066 (K4C627): isoform IPMS2; M82; LOC101252796 (K4CJ56): isoform IPMS3; M82) [Solanum lycopersicum]; A0A0G2T6D7 (isoform IPMS3; LA071) [Solanum pennellii]
Natural substrates and products: acetyl-CoA + 3-methyl-2-oxobutanoate + H2O -> (2S)-2-isopropylmalate + CoA [Solanum lycopersicum, Solanum pennellii]
Substrates and products: acetyl-CoA + 2-oxoisovalerate + H2O -> ? [Solanum lycopersicum, Solanum pennellii]; acetyl-CoA + 4-methylthio-2-oxobutyrate + H2O -> ? [Solanum lycopersicum, Solanum pennellii]; isoform IPMS3 shows no activity with 4-methylthio-2-oxobutyrate or 2-oxoisovalerate [Solanum pennellii]
Inhibitors (-): L-leucine [Solanum lycopersicum, Solanum pennellii]; isoform IPMS3 is not subject to L-leucine feedback inhibition; isoform IPMS3 is not subject to L-leucine feedback inhibition [Solanum lycopersicum]
KM: 0.143 mM for 2-oxoisovalerate (isoform IPMS1, pH and temperature not specified in the publication) [Solanum lycopersicum]; 0.215 mM for 2-oxoisovalerate (isoform IPMS3, pH and temperature not specified in the publication) [Solanum lycopersicum]; 0.734 mM for 4-methylthio-2-oxobutyrate (isoform IPMS3, pH and temperature not specified in the publication) [Solanum lycopersicum]
kcat: 0.12 s-1 for 4-methylthio-2-oxobutyrate (isoform IPMS3, pH and temperature not specified in the publication) [Solanum lycopersicum]; 0.49 s-1 for 2-oxoisovalerate (isoform IPMS3, pH and temperature not specified in the publication) [Solanum lycopersicum]; 1.08 s-1 for 2-oxoisovalerate (isoform IPMS1, pH and temperature not specified in the publication) [Solanum lycopersicum]
kcat/KM: 0.16 mM-1 s-1 for 4-methylthio-2-oxobutyrate (isoform IPMS3, pH and temperature not specified in the publication) [Solanum lycopersicum]; 2.3 mM-1 s-1 for 2-oxoisovalerate (isoform IPMS3, pH and temperature not specified in the publication) [Solanum lycopersicum]; 7.5 mM-1 s-1 for 2-oxoisovalerate (isoform IPMS1, pH and temperature not specified in the publication) [Solanum lycopersicum]
Source tissue: stem [Solanum lycopersicum, Solanum pennellii]; trichome [Solanum lycopersicum, Solanum pennellii]
Cloning: expressed in Escherichia coli BL21 Rosetta cells [Solanum lycopersicum, Solanum pennellii]
Purification: Ni-NTA column chromatography [Solanum lycopersicum, Solanum pennellii]
Names used: IPMS1 (isoform) [Solanum lycopersicum]; IPMS2 (isoform) [Solanum lycopersicum]; IPMS3 (isoform) [Solanum pennellii, Solanum lycopersicum]; isopropylmalate synthase [Solanum lycopersicum, Solanum pennellii]

Yoshida, A.; Kosono, S.; Nishiyama, M. Characterization of two 2-isopropylmalate synthase homologs from Thermus thermophilus HB27 (2018), Biochem. Biophys. Res. Commun., 501, 465-470 .
Organisms: Thermus thermophilus
Protein: leuA (Q72JC9)
Natural substrates and products: acetyl-CoA + 3-methyl-2-oxobutanoate + H2O -> (2S)-2-isopropylmalate + CoA (enzyme of the branched-chain amino acid biosynthetic gene cluster. The enzyme is involved in biosynthesis of leucine and isoleucine)
Substrates and products: acetyl-CoA + 3-methyl-2-oxobutanoate + H2O -> (2S)-2-isopropylmalate + CoA
Inhibitors (-): isoleucine (inhibited by leucine and isoleucine. Leucine is a more effective inhibitor); leucine (inhibited by leucine and isoleucine. Leucine is a more effective inhibitor)
KM: 0.023 mM for acetyl-CoA (pH 8.0, 50°C); 0.054 mM for 3-methyl-2-oxobutanoate (pH 8.0, 50°C)
kcat: 1.2 s-1 for 3-methyl-2-oxobutanoate (pH 8.0, 50°C); 1.7 s-1 for acetyl-CoA (pH 8.0, 50°C)
kcat/KM: 22 mM-1 s-1 for 3-methyl-2-oxobutanoate (pH 8.0, 50°C); 73 mM-1 s-1 for acetyl-CoA (pH 8.0, 50°C)
Function: metabolism (enzyme of the branched-chain amino acid biosynthetic gene cluster. The enzyme is involved in biosynthesis of leucine and isoleucine)
Names used: IPMS; TT_C0849

Pandey, P.; Lynn, A.M.; Bandyopadhyay, P. Identification of inhibitors against alpha-isopropylmalate synthase of Mycobacterium tuberculosis using docking-MM/PBSA hybrid approach (2017), Bioinformation, 13, 144-148 .
Organisms: Mycobacterium tuberculosis, Mycobacterium tuberculosis ATCC 25618
Protein: leuA (P9WQB3) [Mycobacterium tuberculosis, Mycobacterium tuberculosis ATCC 25618]
Inhibitors (-): in silico identification of putative inhibitors against alpha-isopropylmalate synthetase exploring three chemical databases i.e. NCI, DrugBank and ChEMBL is reported through structure based drug design and filtering of ligands based on the pharmacophore feature of the actives. The generation of focused library can help in reducing computational time for virtual screening. Altogether, from DrugBank and ChEMBL, eight potential inhibitors have been found which have relatively better binding affinity than known active compounds, out of which CHEMBL404748 and CHEMBL1159999 are suggested to be the most potent against alpha-isopropylmalate synthetase [Mycobacterium tuberculosis]
Function: metabolism (the enzyme is involved in the leucine biosynthesis pathway and is extremely critical for the synthesis of branched-chain amino acids leucine, isoleucine and valine) [Mycobacterium tuberculosis]; physiological function (the enzyme is required for the proliferation of Mycobacterium tuberculosis and is also indispensable for its survival during the latent phase of infection) [Mycobacterium tuberculosis]
Application: drug development (the enzyme is required for the proliferation of Mycobacterium tuberculosis and is also indispensable for its survival during the latent phase of infection. It is absent in humans and is widely regarded as one of the validated drug targets against Tuberculosis) [Mycobacterium tuberculosis]
Names used: alpha-isopropylmalate synthetase [Mycobacterium tuberculosis]; leuA [Mycobacterium tuberculosis]

Yoshida, A.; Yoshida, M.; Kuzuyama, T.; Nishiyama, M.; Kosono, S. Protein acetylation on 2-isopropylmalate synthase from Thermus thermophilus HB27 (2019), Extremophiles, 23, 377-388 .
Organisms: Thermus thermophilus
Protein: leuA (Q72JC9)
Function: metabolism (the enzyme catalyzes the first step in leucine biosynthesis)
Post-translational modification: acetylation (the enzyme is acetylated at four lysine residues. It is acetylated non-enzymatically by acetyl-CoA and deacetylated enzymatically by TT_C0104. Acetylation mimicking mutations at Lys332 markedly decreases enzyme activity in vitro, suggesting that Lys332, which is located in subdomain II, plays a regulatory role in activity)
pH optimum: 8 (assay at)
Temperature optimum: 50 °C (assay at)
Names used: IPMS; TT_C0849

Schaufelberger, M.; Galbier, F.; Herger, A.; de Brito Francisco, R.; Roffler, S.; Clement, G.; Diet, A.; Hoertensteiner, S.; Wicker, T.; Ringli, C. Mutations in the Arabidopsis ROL17/isopropylmalate synthase 1 locus alter amino acid content, modify the TOR network, and suppress the root hair cell development mutant lrx1 (2019), J. Exp. Bot., 70, 2313-2323 .
Organisms: Arabidopsis thaliana
Protein: IPMS1 (Q9LPR4)
Function: malfunction (mutations in the Arabidopsis ROL17/isopropylmalate synthase 1 locus alter amino acid content, modify the TOR network, and suppress the root hair cell development mutant lrx1); metabolism (the enzyme is involved in leucine biosynthesis)
Variants: mutations in the Arabidopsis ROL17/isopropylmalate synthase 1 locus alter amino acid content, modify the TOR network, and suppress the root hair cell development mutant lrx1
Names used: isopropylmalate synthase 1; ROL17 (locus name)

He, Y.; Cheng, J.; He, Y.; Yang, B.; Cheng, Y.; Yang, C.; Zhang, H.; Wang, Z. Influence of isopropylmalate synthase OsIPMS1 on seed vigour associated with amino acid and energy metabolism in rice (2019), Plant Biotechnol. J., 17, 322-337 .
Organisms: Oryza sativa Japonica Group
Protein: Os12g0138900 (Q2QXY9), Os11g0142500 (Q2RAP8)
Natural substrates and products: acetyl-CoA + 3-methyl-2-oxobutanoate + H2O -> (2S)-2-isopropylmalate + CoA (the enzyme catalyses the committed step of leucine biosynthesis)
Substrates and products: acetyl-CoA + 3-methyl-2-oxobutanoate + H2O -> (2S)-2-isopropylmalate + CoA
Inhibitors (-): leucine
Function: malfunction (disruption of OsIPMS1 results in low seed vigour under various conditions, which might be tightly associated with the reduction of amino acids in germinating seeds. Eleven amino acids that associated with stress tolerance, GA biosynthesis and tricarboxylic acid cycle are significantly reduced in osipms1 mutants compared with those in wide type during seed germination. Transcriptome analysis indicates that a total of 1209 differentially expressed genes are altered in osipms1a mutant compared with wilde type at the early germination stage, wherein most of the genes were involved in glycolysis/gluconeogenesis, protein processing, pyruvate, carbon, fructose and mannose metabolism); metabolism (the enzyme catalyses the committed step of leucine biosynthesis); metabolism (the enzyme catalyses the committed step of leucine biosynthesis. The regulation of OsIPMS1 in seed vigour is involved in starch hydrolysis, glycolytic activity and energy levels in germinating seeds. The effects of seed priming are tightly associated with the mRNA levels of OsIPMS1 in priming seeds)
Expression: down-regulated (transcripts of OsIPMS1 and OsIPMS2 are significantly increased in the filling grain from 0 to 7 days after flowering and then sharply decreases after the 14th day after flowering); up-regulated (transcripts of OsIPMS1 and OsIPMS2 are significantly increased in the filling grain from 0 to 7 days after flowering and then sharply decreases after the 14th day after flowering. The transcript is strongly detected at 48-h imbibition when seeds begin germinating); up-regulated (transcripts of OsIPMS1 and OsIPMS2 are significantly increased in the filling grain from 0 to 7 days after flowering and then sharply decreases after the 14th day after flowering. The transcript was strongly detected at 48-h imbibition when seeds begin germinating)
Source tissue: seed
Application: agriculture (the OsIPMS1 might be used as a biomarker to determine the best stop time-point of seed priming in rice)
Names used: Os11g04670 (locus name); Os12g04440 (locus name); OsIPMS1; OsIPMS2

Xing, A.; Last, R.L. A regulatory hierarchy of the Arabidopsis branched-chain amino acid metabolic network (2017), Plant Cell, 29, 1480-1499 .
Organisms: Arabidopsis thaliana
Protein: IPMS1 (Q9LPR4)
Function: metabolism (an in vivo regulatory model of branched-chain amino acid homeostasis is presented which is derived from analysis of feedback-resistant Arabidopsis thaliana mutants for the three allosteric committed enzymes in the biosynthetic network: threonine deaminase, acetohydroxyacid synthase small subunit 2, and isopropylmalate synthase 1)
Names used: IPMS1; isopropylmalate synthase 1